Pathway figure: The effects of graded levels of calorie restriction: XI. Evaluation of the main hypotheses underpinning the life extension effects of CR using the hepatic transcriptome
Paper: The effects of graded levels of calorie restriction: XI. Evaluation of the main hypotheses underpinning the life extension effects of CR using the hepatic transcriptome. Davina Derous, et al. Aging (Albany NY). 2017 Jul;9(7):1770-1804. PMC5559174, F9
Text mining of the figure suggests these Mus musculus genes: Eh, Mp, Ar, Acadm

Caption: The normalized counts for each gene were correlated with the increase in calorie restriction (CR) level by Pearson correlation method. The pathway is colored based on a cut-off of an absolute correlation coefficient higher than 0.3. Red indicates a positive correlation with increasing CR level while green indicates a negative correlation. (A) glycolysis. (B) TCA cycle (C) fatty acid β-oxidation. (D) gluconeogenesis.
